OptFlux repository model iSO783: genome-scale metabolic model of Shewanella oneidensis MR-1

The model has 870 reactions, 808 metabolites and 783 genes. Metabolites by compartment: cytosol 616, extra_organism 192.

Subsystems (reactions, genes):
- Cofactor and Prosthetic Group Biosynthesis: 122, 115
- Exchange and demand reactions: 95, 0
- Transport  Extracellular: 89, 120
- Nucleotide Salvage Pathways: 85, 36
- Cell Envelope Biosynthesis: 68, 54
- Energy Metabolism: 52, 104
- Alternate Carbon Metabolism: 51, 45
- Arginine and Proline Metabolism: 34, 32
- Valine  Leucine  and Isoleucine Metabolism: 31, 30
- Purine and Pyrimidine Biosynthesis: 28, 28
- Tyrosine  Tryptophan  and Phenylalanine Metabolism: 27, 30
- Fatty Acid Synthesis: 25, 13
- Methionine Metabolism: 16, 11
- Threonine and Lysine Metabolism: 16, 18
- Histidine Metabolism: 15, 14
- GlycolysisGluconeogenesis: 14, 19
- Cysteine Metabolism: 11, 16
- Pentose Phosphate Pathway: 11, 10
- Alanine and Aspartate Metabolism: 10, 11
- Glycine and Serine Metabolism: 10, 11
- Citrate Cycle  TCA: 9, 16
- Unassigned: 9, 11
- Folate Metabolism: 9, 9
- Glutamate Metabolism: 7, 11
- Pyruvate Metabolism: 6, 8
- Reactions with no subsystem: 5, 21
- Anaplerotic reactions: 5, 6
- Carbohydrate Metabolism: 4, 5
- Xenobiotics Biodegradation and Metabolism: 2, 2
- Methylglyoxal Metabolism: 2, 2
- Starch and Sucrose Metabolism: 1, 1
- Carbon Fixation: 1, 1

Biomass reaction S oneidensis biomass demand: 6.9e-05 1 2 Diacyl sn glycerol 3 phosphate [cytosol] + 0.123001 1 2 Diacylglycerol [cytosol] + 0.05 5 Methyltetrahydrofolate [cytosol] + 5e-05 Acetyl CoA [cytosol] + 0.010152 acyl glycerophosphoethanolamine [cytosol] + 0.000421 acyl glycerophosphoglycerol [cytosol] + 0.001 AMP [cytosol] + 6e-06 Coenzyme A [cytosol] + 0.001608 DNA Shewanella oneidensis MR 1 [cytosol] + 5e-05 FAD [cytosol] + 0.472431 glycogen [cytosol] + 0.01114 lps S oneidensis MR 1 [cytosol] + 0.00215 Nicotinamide adenine dinucleotide [cytosol] + 5e-05 Nicotinamide adenine dinucleotide reduced [cytosol] + 0.00013 Nicotinamide adenine dinucleotide phosphate [cytosol] + 0.0004 Nicotinamide adenine dinucleotide phosphate reduced [cytosol] + 0.069393 Phosphatidylethanolamine [cytosol] + 0.020076 Phosphatidylglycerol [cytosol] + 0.000487 protein for shewanella MR 1 aerobic growth [cytosol] + 0.035 Putrescine [cytosol] + 0.002818 RNA Shewanella oneidensis MR 1 [cytosol] + 0.007 Spermidine [cytosol] + 3e-06 Succinyl CoA [cytosol] + 0.003 UDPglucose [cytosol] + 0.027781 Peptidoglycan subunit crosslinked [extra_organism] =>